EC 1.8.4.8: phosphoadenylyl-sulfate reductase (thioredoxin)

Other names: 3'-phosphoadenylylsulfate reductase; PAdoPS reductase; PAPS reductase; PAPS reductase, thioredoxin-dependent; PAPS sulfotransferase; phosphoadenosine-phosphosulfate reductase; thioredoxin:3'-phospho-adenylylsulfate reductase; thioredoxin:adenosine 3'-phosphate 5'-phosphosulfate reductase
Class: Oxidoreductases (EC 1.-.-.-) > Acting on a sulfur group of donors (EC 1.8.-.-) > With a disulfide as acceptor (EC 1.8.4.-)
Reaction catalysed:
- [thioredoxin]-disulfide + sulfite + adenosine 3',5'-bisphosphate + 2 H(+) = [thioredoxin]-dithiol + 3'-phosphoadenylyl sulfate
Rhea reactions: [thioredoxin]-disulfide + sulfite + adenosine 3',5'-bisphosphate + 2 H(+) = [thioredoxin]-dithiol + 3'-phosphoadenylyl sulfate (RHEA:11724)
Comments:
- Specific for PAPS.
- The enzyme from Escherichia coli will use thioredoxins from other species.
- Formerly EC 1.8.99.4.
Pathways recorded on its proteins:
- Sulfur metabolism; hydrogen sulfide biosynthesis; sulfite from sulfate (99)

Swiss-Prot proteins (99 in 99 organisms):
- Aliivibrio fischeri (strain ATCC 700601 / ES114) (Vibrio fischeri): cysH (Q5E839)
- Aliivibrio fischeri (strain MJ11) (Vibrio fischeri): cysH (B5FGJ0)
- Aliivibrio salmonicida (strain LFI1238) (Vibrio salmonicida (strain LFI1238)): cysH (B6ELM6)
- Alkalilimnicola ehrlichii (strain ATCC BAA-1101 / DSM 17681 / MLHE-1): cysH (Q0A6T1)
- Alteromonas mediterranea (strain DSM 17117 / CIP 110805 / LMG 28347 / Deep ecotype): cysH1 (B4RYS5)
- Aspergillus nidulans (strain FGSC A4 / ATCC 38163 / CBS 112.46 / NRRL 194 / M139) (Emericella nidulans): sA (P56859)
- Baumannia cicadellinicola subsp. Homalodisca coagulata: cysH (Q1LTP3)
- Buchnera aphidicola subsp. Acyrthosiphon pisum (strain 5A): cysH (B8D9K4)
- Buchnera aphidicola subsp. Acyrthosiphon pisum (strain APS) (Acyrthosiphon pisum symbiotic bacterium): cysH (P57501)
- Buchnera aphidicola subsp. Acyrthosiphon pisum (strain Tuc7): cysH (B8D7V6)
- Citrobacter koseri (strain ATCC BAA-895 / CDC 4225-83 / SGSC4696): cysH (A8ANW8)
- Cronobacter sakazakii (strain ATCC BAA-894) (Enterobacter sakazakii): cysH (A7MJ65)
- Enterobacter sp. (strain 638): cysH (A4WDV9)
- Erwinia tasmaniensis (strain DSM 17950 / CFBP 7177 / CIP 109463 / NCPPB 4357 / Et1/99): cysH (B2VG05)
- Escherichia coli (strain 55989 / EAEC): cysH (B7LEI1)
- Escherichia coli (strain ATCC 8739 / DSM 1576 / NBRC 3972 / NCIMB 8545 / WDCM 00012 / Crooks): cysH (B1IUR7)
- Escherichia coli (strain K12 / DH10B): cysH (B1XDH5)
- Escherichia coli (strain K12 / MC4100 / BW2952): cysH (C4ZZR6)
- Escherichia coli (strain K12): cysH (P17854)
- Escherichia coli (strain SE11): cysH (B6I6F6)
- Escherichia coli (strain SMS-3-5 / SECEC): cysH (B1LQ85)
- Escherichia coli (strain UTI89 / UPEC): cysH (Q1R7T6)
- Escherichia coli O127:H6 (strain E2348/69 / EPEC): cysH (B7UHH4)
- Escherichia coli O139:H28 (strain E24377A / ETEC): cysH (A7ZQK5)
- Escherichia coli O157:H7: cysH (Q8X7U3)
- Escherichia coli O157:H7 (strain EC4115 / EHEC): cysH (B5Z3C5)
- Escherichia coli O17:K52:H18 (strain UMN026 / ExPEC): cysH (B7N6Z6)
- Escherichia coli O1:K1 / APEC: cysH (A1AEU8)
- Escherichia coli O45:K1 (strain S88 / ExPEC): cysH (B7MKM9)
- Escherichia coli O6:H1 (strain CFT073 / ATCC 700928 / UPEC): cysH (Q8FEI9)
- Escherichia coli O6:K15:H31 (strain 536 / UPEC): cysH (Q0TEA4)
- Escherichia coli O7:K1 (strain IAI39 / ExPEC): cysH (B7NT99)
- Escherichia coli O8 (strain IAI1): cysH (B7LXH5)
- Escherichia coli O81 (strain ED1a): cysH (B7MYR0)
- Escherichia coli O9:H4 (strain HS): cysH (A8A3P3)
- Escherichia fergusonii (strain ATCC 35469 / DSM 13698 / CCUG 18766 / IAM 14443 / JCM 21226 / LMG 7866 / NBRC 102419 / NCTC 12128 / CDC 0568-73): cysH (B7LWP0)
- Gloeobacter violaceus (strain ATCC 29082 / PCC 7421): cysH (Q7NK24)
- Klebsiella pneumoniae subsp. pneumoniae (strain ATCC 700721 / MGH 78578): cysH (A6TD47)
- Klebsiella variicola (strain 342) (Klebsiella pneumoniae): cysH (B5XV26)
- Pectobacterium atrosepticum (strain SCRI 1043 / ATCC BAA-672) (Erwinia carotovora subsp. atroseptica): cysH (Q6D1A3)
- Pectobacterium carotovorum subsp. carotovorum (strain PC1): cysH (C6DDH2)
- Photobacterium profundum (strain SS9): cysH (Q6LM60)
- Photorhabdus laumondii subsp. laumondii (strain DSM 15139 / CIP 105565 / TT01) (Photorhabdus luminescens subsp. laumondii): cysH (Q7MB85)
- Picosynechococcus sp. (strain ATCC 27264 / PCC 7002 / PR-6) (Agmenellum quadruplicatum): cysH (B1XN08)
- Proteus mirabilis (strain HI4320): cysH (B4F233)
- Saccharomyces cerevisiae (strain ATCC 204508 / S288c) (Baker's yeast): MET16 (P18408)
- Salmonella agona (strain SL483): cysH (B5F429)
- Salmonella arizonae (strain ATCC BAA-731 / CDC346-86 / RSK2980): cysH (A9MF18)
- Salmonella choleraesuis (strain SC-B67): cysH (Q57KH9)
- Salmonella dublin (strain CT_02021853): cysH (B5FTU1)
- Salmonella enteritidis PT4 (strain P125109): cysH (B5QW34)
- Salmonella gallinarum (strain 287/91 / NCTC 13346): cysH (B5RDR9)
- Salmonella heidelberg (strain SL476): cysH (B4TFY3)
- Salmonella newport (strain SL254): cysH (B4T473)
- Salmonella paratyphi A (strain AKU_12601): cysH (B5BEZ7)
- Salmonella paratyphi A (strain ATCC 9150 / SARB42): cysH (Q5PEH9)
- Salmonella paratyphi B (strain ATCC BAA-1250 / SPB7): cysH (A9N2E4)
- Salmonella schwarzengrund (strain CVM19633): cysH (B4TTX7)
- Salmonella typhi: cysH (Q8Z460)
- Salmonella typhimurium (strain LT2 / SGSC1412 / ATCC 700720): cysH (P17853)
- Schizosaccharomyces pombe (strain 972 / ATCC 24843) (Fission yeast): met16 (Q10270)
- Serratia proteamaculans (strain 568): cysH (A8G9X8)
- Shewanella oneidensis (strain ATCC 700550 / JCM 31522 / CIP 106686 / LMG 19005 / NCIMB 14063 / MR-1): cysH (Q8EB01)
- Shigella boydii serotype 18 (strain CDC 3083-94 / BS512): cysH (B2TZH2)
- Shigella boydii serotype 4 (strain Sb227): cysH (Q31XM6)
- Shigella dysenteriae serotype 1 (strain Sd197): cysH (Q32CG5)
- Shigella flexneri: cysH (Q7UBT0)
- Shigella flexneri serotype 5b (strain 8401): cysH (Q0T1I6)
- Shigella sonnei (strain Ss046): cysH (Q3YY96)
- Sodalis glossinidius (strain morsitans): cysH (Q2NVN2)
- Synechococcus elongatus (strain ATCC 33912 / PCC 7942 / FACHB-805) (Anacystis nidulans R2): cysH (Q55309)
- Synechococcus sp. (strain ATCC 27144 / PCC 6301 / SAUG 1402/1) (Anacystis nidulans): cysH (Q5N1N0)
- Synechocystis sp. (strain ATCC 27184 / PCC 6803 / Kazusa): cysH (P72794)
- Thiocapsa roseopersicina: cysH (P52672)
- Vibrio atlanticus (strain LGP32) (Vibrio splendidus (strain Mel32)): cysH (B7VI86)
- Vibrio campbellii (strain ATCC BAA-1116): cysH (A7MSZ6)
- Vibrio cholerae serotype O1 (strain ATCC 39315 / El Tor Inaba N16961): cysH (Q9KUX2)
- Vibrio cholerae serotype O1 (strain ATCC 39541 / Classical Ogawa 395 / O395): cysH (A5F3I6)
- Vibrio cholerae serotype O1 (strain M66-2): cysH (C3LRB8)
- Vibrio parahaemolyticus serotype O3:K6 (strain RIMD 2210633): cysH (Q87L92)
- Vibrio vulnificus (strain CMCP6): cysH (Q8CWK6)
- Vibrio vulnificus (strain YJ016): cysH (Q7MHA7)
- Xanthomonas campestris pv. campestris (strain 8004): cysH (Q4UY09)
- Xanthomonas campestris pv. campestris (strain ATCC 33913 / DSM 3586 / NCPPB 528 / LMG 568 / P 25): cysH (Q8P607)
- Xanthomonas campestris pv. campestris (strain B100): cysH (B0RPG5)
- Xanthomonas citri pv. citri (strain 306): cysH (Q8PHC7)
- Xanthomonas euvesicatoria pv. vesicatoria (strain 85-10) (Xanthomonas campestris pv. vesicatoria): cysH (Q3BPY3)
- Xanthomonas oryzae pv. oryzae (strain MAFF 311018): cysH (Q2P0H1)
- Xanthomonas oryzae pv. oryzae (strain PXO99A): cysH (B2SI06)
- Xylella fastidiosa (strain 9a5c): cysH (Q9PD82)
- Xylella fastidiosa (strain M12): cysH (B0U6V9)
- Xylella fastidiosa (strain M23): cysH (B2IA30)
- Xylella fastidiosa (strain Temecula1 / ATCC 700964): cysH (Q87DH1)
- Yersinia enterocolitica serotype O:8 / biotype 1B (strain NCTC 13174 / 8081): cysH (A1JJS4)
- Yersinia pseudotuberculosis serotype I (strain IP32953): cysH (Q66ED2)
- Yersinia pseudotuberculosis serotype IB (strain PB1/+): cysH (B2K567)
- Yersinia pseudotuberculosis serotype O:1b (strain IP 31758): cysH (A7FLY8)
- Yersinia pseudotuberculosis serotype O:3 (strain YPIII): cysH (B1JJG7)
- Zymomonas mobilis subsp. mobilis (strain ATCC 31821 / ZM4 / CP4): cysH (Q5NRM3)
